MNXR173452: cellobiose:phosphate alpha-D-glucosyltransferase

Reaction: beta-D-glucose + alpha-D-glucose 1-phosphate = D-cellobiose + phosphate
Mass and charge balanced.
Compounds:
- beta-D-glucose (MNXM1364060; chebi:15903), C6H12O6, charge 0, SMILES OC[C@H]1O[C@@H](O)[C@H](O)[C@@H](O)[C@@H]1O
- alpha-D-glucose 1-phosphate (MNXM1364214; chebi:58601), C6H11O9P, charge -2, SMILES O=P([O-])([O-])O[C@H]1O[C@H](CO)[C@@H](O)[C@H](O)[C@H]1O
- D-cellobiose (MNXM726888; chebi:17057), C12H22O11, charge 0, SMILES OC[C@H]1O[C@@H](O[C@H]2[C@H](O)[C@@H](O)C(O)O[C@@H]2CO)[C@H](O)[C@@H](O)[C@@H]1O
- phosphate (MNXM9; chebi:43474), HO4P, charge -2, SMILES [H]OP(=O)([O-])[O-]
EC numbers: 2.4.1.20 (cellobiose phosphorylase)

The same reaction in each source database:
- ModelSEED rxn15566 (cellobiose:phosphate alpha-D-glucosyltransferase; R06056): Phosphate + CELB = Glucose-1-phosphate + beta-D-Glucose
